Relations of Homo sapiens NBEAP1 in Comparative Toxicogenomics Database, through Pathway Commons

NBEAP1 is affected by benzo[a]pyrene [PMID 32234424]; bisphenol A [PMID 31601247]; butanal [PMID 26079696]; cisplatin [PMID 27392435]; ethyl methanesulfonate [PMID 23649840]; formaldehyde [PMID 23649840]; fulvestrant [PMID 31601247]; methyl methanesulfonate [PMID 23649840]; pentanal [PMID 26079696]; valproic acid [PMID 29154799].